Relations of Homo sapiens (24R)-24,25-dihydroxycalciol in Recon X, through Pathway Commons
The pairs below are inferred automatically from reactions and complexes. Any citations are for those, not for the pair itself.

(24R)-24,25-dihydroxycalciol is produced from calcidiol [PMID 8266831, 12466393, 12485911, 15358094].
(24R)-24,25-dihydroxycalciol is used to produce (23S)-23,25,26-trihydroxycalciol [PMID 11012668]; calcitetrol [PMID 15574355].